Relations of Homo sapiens EFHB in Comparative Toxicogenomics Database, through Pathway Commons
Pathway Commons computed the links between genes from records about chemicals. Many just mean that two genes share a chemical or a treatment in the cited papers.

EFHB has its expression controlled by NOG [PMID 27188386].
EFHB is affected by S-(1,2-dichlorovinyl)-L-cysteine [PMID 35811015]; acrylamide [PMID 32763439]; aristolochic acid A [PMID 33212167]; atrazine [PMID 22378314, 23358194]; bis(2-ethylhexyl) phthalate [PMID 31163220]; bisphenol A [PMID 31601247]; copper(II) oxide [PMID 22077320]; copper(II) sulfate [PMID 19549813]; dioxygen [PMID 26516004]; dorsomorphin [PMID 27188386]; entinostat [PMID 26272509, 27188386]; fulvestrant [PMID 31601247]; hydralazine [PMID 17183730]; methylmercury chloride [PMID 28001369]; nickel atom [PMID 25583101]; p-chloromercuribenzoic acid [PMID 26272509, 27188386]; temozolomide [PMID 31758290]; trichostatin A [PMID 24935251]; valproic acid [PMID 17183730, 23179753, 28001369].